MNXR185460: reaction in the MetaNetX namespace

Reaction: N(omega)-(1-hydroxy-2-oxopropyl)-L-arginine residue (MNXM163442) + H(+) (MNXM1) = methylglyoxal (MNXM310) + Protein-L-Arginines (MNXM680854)
Mass and charge balanced.
Compounds:
- N(omega)-(1-hydroxy-2-oxopropyl)-L-arginine residue (MNXM163442; chebi:131708), C9H17N4O3*2, charge 1, SMILES [*]N[C@@H](CCCNC(=[NH2+])NC(O)C(C)=O)C([*])=O
- H(+) (MNXM1; mnx:PROTON), H, charge 1, SMILES [H+]
- methylglyoxal (MNXM310; chebi:17158), C3H4O2, charge 0, SMILES CC(=O)C=O
- Protein-L-Arginines (MNXM680854; seedM:cpd27935), C6H14N4O*2, charge 2, SMILES [*][NH2+][C@@H](CCCNC(N)=[NH2+])C([*])=O

The same reaction in each source database:
- ModelSEED rxn43966: 2-Oxopropanal + Protein-L-Arginines = Protein-Arginine-Aminocarbinol
